Text mining of the figure suggests these Homo sapiens genes: RAF1, CRKL, RAC1, STAT6, STAT3, RUNX3, IFNG

Caption: The canonical and non-canonical signaling pathways of interferon-gamma (IFN-γ). The JAK–STAT1 is the canonical signaling pathway. Apart from JAK–STAT1, IFN-γ activates other downstream factors. IFN-γ activates the kinase like PI3K, Pyk2, extracellular signal-regulated kinase (ERK), and CaMKII as well as GTPases like Raf1 and Rac1 to initiate multiple downstream signaling cascades. IFN-γ stimulates E3 ubiquitin-protein ligase c-Cbl, NF-κB, c-Jun, and cAMP, which are also involved in multiple pathways.
Paper: Interferon-Gamma-Mediated Osteoimmunology. Mengjia Tang, et al. Front Immunol. 2018;9:1508. PMC6033972, Figure 2
Pathway figure: Canonical and non-canonical signaling of interferon-gamma
